PMID:30735131 mouse
GO-CAM causal activity model. Organism: Mus musculus.
Gene products: Norad, Pum2

Activities:
1. lncRNA binding, enabled by Pum2 [direct assay: PMID 30735131]
   input: Norad [PMID 30735131]
   occurs in: brain [PMID 30735131]

2. activity of Norad [mutant phenotype: PMID 30735131]
   part of: determination of adult lifespan [PMID 30735131]

3. activity of Norad [mutant phenotype: PMID 30735131]
   part of: tissue homeostasis [PMID 30735131]

4. activity of Norad [direct assay: PMID 30735131]
   occurs in: cytoplasm [PMID 30735131]

5. activity of Norad [mutant phenotype: PMID 30735131]
   part of: hair follicle development [PMID 30735131]

6. activity of Norad [mutant phenotype: PMID 30735131]
   part of: skeletal system development [PMID 30735131]

7. activity of Norad [mutant phenotype: PMID 30735131]
   part of: multicellular organism growth [PMID 30735131]

8. activity of Norad [mutant phenotype: PMID 30735131]
   part of: adipose tissue development [PMID 30735131]

9. activity of Norad [mutant phenotype: PMID 30735131]
   part of: skeletal muscle fiber development [PMID 30735131]

10. activity of Norad [mutant phenotype: PMID 30735131]
   part of: central nervous system development [PMID 30735131]

11. pumilio-response element binding, enabled by Pum2 [direct assay: PMID 30735131]
   occurs in: brain [PMID 30735131]

12. activity of Norad [mutant phenotype: PMID 30735131]
   part of: chromosome organization (occurs in splenocyte) [PMID 30735131]

13. activity of Norad [mutant phenotype: PMID 30735131]
   part of: chromosome organization (occurs in lymphocyte) [PMID 30735131]

14. activity of Norad [mutant phenotype: PMID 30735131]
   part of: mitochondrion organization (occurs in skeletal muscle) [PMID 30735131]

15. activity of Norad [mutant phenotype: PMID 30735131]
   part of: mitochondrion organization (occurs in spinal cord motor neuron) [PMID 30735131]

16. activity of Norad [mutant phenotype: PMID 30735131]
   part of: reactive oxygen species metabolic process [PMID 30735131]

17. activity of Norad [mutant phenotype: PMID 30735131]
   part of: respiratory electron transport chain [PMID 30735131]

18. activity of Norad [mutant phenotype: PMID 30735131]
   part of: gene expression [PMID 30735131]

19. activity of Pum2 [direct assay: PMID 30735131]
   part of: skeletal system development [PMID 30735131]

20. activity of Pum2 [direct assay: PMID 30735131]
   part of: hair follicle development [PMID 30735131]

21. activity of Pum2 [direct assay: PMID 30735131]
   part of: adipose tissue development [PMID 30735131]

22. activity of Pum2 [direct assay: PMID 30735131]
   part of: chromosome organization [PMID 30735131]

23. activity of Pum2 [direct assay: PMID 30735131]
   part of: mitochondrion organization [PMID 30735131]

24. activity of Pum2 [direct assay: PMID 30735131]
   part of: respiratory electron transport chain [PMID 30735131]